CPT1 (SGD:S000005074)
GO-CAM causal activity model. Organism: Saccharomyces cerevisiae S288C.

Annotated activities:
- CPT1 has diacylglycerol cholinephosphotransferase activity [PMID 3029130]
- CPT1 acts in CDP-choline pathway [PMID 3029130]
Other statements:
- CPT1 (located in Golgi apparatus) [PMID 8543066]
- CPT1 (located in endoplasmic reticulum) [PMID 26928762]
- CPT1 (located in mitochondrial outer membrane) [PMID 3005242]